Candidate Homo sapiens genes, from OCR of the figure and alias matching: SET, SDS, ERBB2, GRB2, EGFR, MYC

Caption: Overview of the strategy for analysis of ERBB2-driven gastric cancer. Overview outlines the strategy as well as the sample set. A combination of proteomic, transcriptomic, oncogene interaction, and pathway analysis was employed in this strategy.
Paper: Integrated Proteomic and Genomic Analysis of Gastric Cancer Patient Tissues. Julia Fangfei Yan, et al. J Proteome Res. ;14(12):4995-5006. PMC5706558, F1
Pathway figure: Strategy for analysis of ERBB2-driven gastric cancer
